aflatoxin B1 aldehyde reductase
KEGG ortholog K15303
Symbol: AKR7

## Reactions catalysed
* Aflatoxin B1 dialdehyde <=> 1,2,3,4-Tetrahydro-alpha,7-dihydroxy-beta-(hydroxymethyl)-9-methoxy-3,4-dioxocyclopenta[c][1]benzopyran-6-propanal (R09412)
* Aflatoxin B1 dialdehyde <=> alpha-(1,2-Dihydroxyethyl)-1,2,3,4-tetrahydro-7-hydroxy-9-methoxy-3,4-dioxocyclopenta[c][1]benzopyran-6-acetaldehyde (R09413)
* 1,2,3,4-Tetrahydro-alpha,7-dihydroxy-beta-(hydroxymethyl)-9-methoxy-3,4-dioxocyclopenta[c][1]benzopyran-6-propanal <=> 6-[2,3-Dihydroxy-1-(hydroxymethyl)propyl]-1,2-dihydro-7-hydroxy-9-methoxy-cyclopenta[c][1]benzopyran-3,4-dione (R09414)
* alpha-(1,2-Dihydroxyethyl)-1,2,3,4-tetrahydro-7-hydroxy-9-methoxy-3,4-dioxocyclopenta[c][1]benzopyran-6-acetaldehyde <=> 6-[2,3-Dihydroxy-1-(hydroxymethyl)propyl]-1,2-dihydro-7-hydroxy-9-methoxy-cyclopenta[c][1]benzopyran-3,4-dione (R09415)

## Pathways
* Metabolism of xenobiotics by cytochrome P450 (map00980)

## Genes in model organisms
* Homo sapiens (human): AKR7A3, AKR7L, AKR7A2
* Mus musculus (house mouse): Akr7a5
* Rattus norvegicus (rat): Akr7a2, Akr7a3
* Danio rerio (zebrafish): akr7a3

## References
* Knight LP et al. cDNA cloning, expression and activity of a second human aflatoxin B1-metabolizing member of the aldo-keto reductase superfamily, AKR7A3. Carcinogenesis 20:1215-23 (1999) doi:10.1093/carcin/20.7.1215
* Bodreddigari S et al. Protection against aflatoxin B1-induced cytotoxicity by expression of the cloned aflatoxin B1-aldehyde reductases rat AKR7A1 and human AKR7A3. Chem Res Toxicol 21:1134-42 (2008) doi:10.1021/tx7004458
